An enzyme

## Reaction
* (1) cholest-5-ene-3beta,25-diol + [reduced NADPH---hemoprotein reductase] + O2 = cholest-5-ene-3beta,7alpha,25-triol + [oxidized NADPH---hemoprotein reductase] + H2O
* (2) (25R)-cholest-5-ene-3beta,26-diol + [reduced NADPH---hemoprotein reductase] + O2 = (25R)-cholest-5-ene-3beta,7alpha,26-triol + [oxidized NADPH---hemoprotein reductase] + H2O

## Reactions in KEGG
* Cholest-5-ene-3beta,26-diol + [Reduced NADPH---hemoprotein reductase] + Oxygen <=> 7alpha,27-Dihydroxycholesterol + [Oxidized NADPH---hemoprotein reductase] + H2O (R07372)
* 3beta-Hydroxy-5-cholestenoate + Oxygen + NADPH + H+ <=> 3beta,7alpha-Dihydroxy-5-cholestenoate + NADP+ + H2O (R08727)
* Pregnenolone + NADPH + H+ + Oxygen <=> 7alpha-Hydroxypregnenolone + NADP+ + H2O (R08943)
* 25-Hydroxycholesterol + [Reduced NADPH---hemoprotein reductase] + Oxygen <=> Cholest-5-ene-3beta,7alpha,25-triol + [Oxidized NADPH---hemoprotein reductase] + H2O (R07209)

## Substrates
* cholest-5-ene-3beta,25-diol; [reduced NADPH---hemoprotein reductase]; O2; (25R)-cholest-5-ene-3beta,26-diol

## Products
* cholest-5-ene-3beta,7alpha,25-triol; [oxidized NADPH---hemoprotein reductase]; H2O; (25R)-cholest-5-ene-3beta,7alpha,26-triol

## Pathways
* Primary bile acid biosynthesis (map00120)
* Steroid hormone biosynthesis (map00140)

Name of this enzyme: 25/26-hydroxycholesterol 7alpha-hydroxylase
EC 1.14.14.29
Class: Oxidoreductases > Acting on paired donors, with incorporation or reduction of molecular oxygen > With reduced flavin or flavoprotein as one donor, and incorporation of one atom of oxygen into the other donor
Systematic name: cholest-5-ene-3beta,25/26-diol,[NADPH---hemoprotein reductase]:oxygen oxidoreductase (7alpha-hydroxylating)
Also called: 25-hydroxycholesterol 7alpha-monooxygenase; CYP7B1; CYP7B1 oxysterol 7alpha-hydroxylase; 27-hydroxycholesterol 7-monooxygenase; 27-hydroxycholesterol 7alpha-hydroxylase; cholest-5-ene-3beta,25-diol,NADPH:oxygen oxidoreductase (7alpha-hydroxylating); 25-hydroxycholesterol 7alpha-hydroxylase

## Comment
* A P-450 (heme-thiolate) protein. Unlike EC 1.14.14.26, 24-hydroxycholesterol 7alpha-monooxygenase, which is specific for its oxysterol substrate, this enzyme can also metabolize the oxysterols 24,25-epoxycholesterol, 22-hydroxycholesterol and 24-hydroxycholesterol, but to a lesser extent [2]. The direct electron donor to the enzyme is EC 1.6.2.4, NADPH---hemoprotein reductase.

## Orthologs
* 25/26-hydroxycholesterol 7alpha-hydroxylase (CYP7B, K07430): human CYP7B1

## History
* EC 1.14.14.29 created 2005 as EC 1.14.13.100, modified 2013 (EC 1.14.13.60 created 1999, incorporated 2013), transferred 2016 to EC 1.14.14.29

## References
* Martin KO et al. Cholesterol and 27-hydroxycholesterol 7 alpha-hydroxylation: evidence for two different enzymes. J Lipid Res 34:581-8 (1993) PMID:8496664
* Toll A et al. 7 alpha hydroxylation of 25-hydroxycholesterol in liver microsomes. Evidence that the enzyme involved is different from cholesterol 7 alpha-hydroxylase. Eur J Biochem 224:309-16 (1994) PMID:7925343
* Li-Hawkins J et al. Expression cloning of an oxysterol 7alpha-hydroxylase selective for 24-hydroxycholesterol. J Biol Chem 275:16543-9 (2000) PMID:10748047
* Ren S et al. Regulation of oxysterol 7alpha-hydroxylase (CYP7B1) in the rat. Metabolism 52:636-42 (2003) PMID:12759897
* Russell DW. The enzymes, regulation, and genetics of bile acid synthesis. Annu Rev Biochem 72:137-74 (2003) PMID:12543708
